Receptor: KIR2DL3
Organism: Homo sapiens
Protein name: Killer cell immunoglobulin-like receptor 2DL3

Ligands in cell-cell communication lists:
- HLA-C (HLA class I histocompatibility antigen, C alpha chain): listed by CellChatDB (via LIANA), CellChatDB v2, CellPhoneDB (via LIANA), CellPhoneDB v5, CellTalkDB, Cellinker (via LIANA), ConnectomeDB2025, ICELLNET (via LIANA), ICELLNET v2, LIANA consensus, LRdb, NicheNet v1, NicheNet v2, OmniPath ligrecextra, Ramilowski 2015, connectomeDB2020, iTALK; MHC-I signalling; cell-cell contact; Signaling by HLA; ligand-receptor; Checkpoint: KIR; plasma membrane ligand; literature supported; stimulation; PMID 28484462, 11955593, 15580655, 15607823, 8692965, 9768753, 10497191, 28352266, 7650491, 9464792, 19858347, 16189514, 31210416, 18322206, 33846289
- HLA-B (HLA class I histocompatibility antigen, B alpha chain): listed by CellTalkDB, ConnectomeDB2025, LIANA consensus, LRdb, NicheNet v2, OmniPath ligrecextra, Ramilowski 2015, connectomeDB2020, iTALK; plasma membrane ligand; putative; stimulation; PMID 28514659, 7931060, 8760827, 19858347
- B2M (Beta-2-microglobulin): listed by CellTalkDB, LIANA consensus, LRdb, OmniPath ligrecextra, Ramilowski 2015, iTALK; putative; PMID 32196115
- HLA-A (HLA class I histocompatibility antigen, A alpha chain): listed by CellTalkDB, LIANA consensus, LRdb, OmniPath ligrecextra, Ramilowski 2015, iTALK; putative; stimulation; PMID 22772445
- CXCL9 (C-X-C motif chemokine 9): listed by CellPhoneDB (via LIANA), CellTalkDB, LIANA consensus; PMID 32103204
- FAM3C (Protein FAM3C): listed by CellPhoneDB (via LIANA), LIANA consensus, NicheNet v2
- BMP10 (Bone morphogenetic protein 10): listed by CellPhoneDB (via LIANA), LIANA consensus
- GAST (Gastrin): listed by CellPhoneDB (via LIANA), LIANA consensus